MNXR170326: reaction in the MetaNetX namespace

Reaction: eicosanoyl-CoA + 2-oxoglutarate + O2 = CO2 + succinate + 2-hydroxyeicosanoyl-CoA
Mass and charge balanced.

The same reaction in each source database:
- Rhea 54620: eicosanoyl-CoA + 2-oxoglutarate + O2 = 2-hydroxyeicosanoyl-CoA + succinate + CO2
